Clstn1 (MGI:MGI:1929895)
Organism: Mus musculus
Type: Gene Ontology causal activity model

Annotated activities:
- Clstn1 acts causally upstream of or within regulation of cell growth [genetic interaction: PMID 24613359]
- Clstn1 acts causally upstream of or within intracellular calcium ion homeostasis [author statement supported by traceable reference: PMID 11161476]
Other statements:
- Clstn1 (located in cell surface) [direct assay: PMID 24613359]
- Clstn1 (located in membrane) [direct assay: PMID 11161476]
- Clstn1 (located in postsynaptic density) [direct assay: PMID 24613359]